Pathway figure: Model depicting proangiogenic lactate signaling in cancer
Paper: Monocarboxylate transporters in the brain and in cancer. Jhudit Pérez-Escuredo, et al. Biochim Biophys Acta. 2016 Oct;1863(10):2481-2497. PMC4990061, F3

Caption: Model depicting proangiogenic lactate signaling in cancer. In the model, glycolytic cancer cells, depicted on the left, import glucose via glucose transporters (GLUT) and then sequentially convert glucose to pyruvate and ATP using glycolysis, and pyruvate to lactate using lactate dehydrogenase A (LDHA). Lactate is exported together with protons via MCT4. MCT1 is expressed in endothelial cells and in oxidative cancer cells, depicted on the left, and catalyzes the uptake of lactate together with protons. In these cells, lactate is oxidized to pyruvate by LDHB, producing NADH as a byproduct. Pyruvate inhibits prolylhydroxylases (PHDs). In endothelial cells, PHD inhibition stabilizes hypoxia-inducible factor (HIF-1) subunit α, triggering HIF-1 activation and the transcriptional upregulation of vascular endothelial growth factor receptor 2 (VEGFR2). HIF-1 also indirectly increases bFGF, which is secreted and activates the proangiogenic bFGF receptor (bFGFR). PHD inhibition further stabilizes inhibitor of NF-κB kinase β (Iκκβ), an inhibitor of inhibitor of NF-kB α (IκBα). NADH aliments NAD(P)H oxidases (Nox) that produce reactive oxygen species (ROS) to further inhibit IκBα. Consequently, transcription factor NF-κB is activated and upregulates IL-8, which is secreted and activates the proangiogenic IL-8 receptor (IL-8R). Oxidative cancer cells share with endothelial cells the lactate-HIF-1 pathway, but not the lactate-NF-κB pathway. HIF-1 activation by lactate in these cells transcriptionally upregulates VEGF, which upon secretion can activate proangiogenic VEGFR2 in endothelial cells. Lactate signaling as a whole can thus trigger angiogenesis independently of hypoxia.
